Ortholog: gap junction beta-5 protein
KEGG ortholog K07624
Symbol: GJB5, CX31.1

[Functional classification]
  KEGG Orthology (KO) > Not Included in Pathway or Brite > Unclassified: signaling and cellular processes > Structural proteins

[Genes in model organisms]
  Homo sapiens (human): GJB5
  Mus musculus (house mouse): Gjb5
  Rattus norvegicus (rat): Gjb5

[References]
  Hennemann H et al. Two gap junction genes, connexin 31.1 and 30.3, are closely linked on mouse chromosome 4 and preferentially expressed in skin. J Biol Chem 267:17225-33 (1992) PMID:1512260
